ethanol:quinone oxidoreductase
KEGG reaction R09479

[Equation]
Ethanol + Ubiquinone <=> Acetaldehyde + Ubiquinol

[Compounds]
* Acetaldehyde (C00084, C2H4O)
* Ubiquinol (C00390, C14H20O4(C5H8)n)
* Ubiquinone (C00399, C14H18O4(C5H8)n)
* Ethanol (C00469, C2H6O)

[Substrate-product pairs]
* Ubiquinol / Ubiquinone (RC00061)
* Acetaldehyde / Ethanol (RC00088)

[Pathways]
* Glycolysis / Gluconeogenesis (map00010)
* Pyruvate metabolism (map00620)
* Metabolic pathways (map01100)
* Biosynthesis of secondary metabolites (map01110)
* Microbial metabolism in diverse environments (map01120)

[Enzymes]
* alcohol dehydrogenase (quinone) (EC 1.1.5.5)

[Orthologs]
* alcohol dehydrogenase (quinone), dehydrogenase subunit (adhA, K22473)
* alcohol dehydrogenase (quinone), cytochrome c subunit (adhB, K22474)

[Cross-references]
* RHEA: 26445
